Reaction: 7-Cyano-7-deazaadenosine-5'-monophosphate + H2O <=> Toyocamycin + Orthophosphate
KEGG reaction R13813

Equation:
7-Cyano-7-deazaadenosine-5'-monophosphate + H2O <=> Toyocamycin + Orthophosphate

Substrate-product pairs:
7-Cyano-7-deazaadenosine-5'-monophosphate / Toyocamycin (RC00017)

Pathways:
Biosynthesis of various antibiotics (map00998)

Enzymes:
(EC 3.1.3.-)

Orthologs:
K29338 (K29338)

Comment:
phosphatase

References:
McCarty RM and Bandarian V. Deciphering deazapurine biosynthesis: pathway for pyrrolopyrimidine nucleosides toyocamycin and sangivamycin. Chem Biol 15:790-8 (2008) PMID:18721750
